# ITGA4-ITGB1-CD63 complex

Organism: Homo sapiens

## Subunits
CD63 antigen (CD63, UniProt P08962). Functions as cell surface receptor for TIMP1 and plays a role in the activation of cellular signaling cascades. Plays a role in the activation of ITGB1 and integrin signaling, leading to the activation of AKT, FAK/PTK2 and MAP kinases. Promotes cell survival, reorganization of the actin cytoskeleton, cell adhesion, spreading and migration, via its role in the activation of AKT and FAK/PTK2. Plays a role in VEGFA signaling via its role in regulating the internalization of KDR/VEGFR2. Plays a role in intracellular vesicular transport processes, and is required for normal trafficking of the PMEL luminal domain that is essential for the development and maturation of melanocytes. Plays a role in the adhesion of leukocytes onto endothelial cells via its role in the regulation of SELP trafficking. May play a role in mast cell degranulation in response to Ms4a2/FceRI stimulation, but not in mast cell degranulation in response to other stimuli.
Integrin alpha-4 (ITGA4, UniProt P13612). Integrins alpha-4/beta-1 (VLA-4) and alpha-4/beta-7 are receptors for fibronectin. They recognize one or more domains within the alternatively spliced CS-1 and CS-5 regions of fibronectin. They are also receptors for VCAM1. Integrin alpha-4/beta-1 recognizes the sequence Q-I-D-S in VCAM1. Integrin alpha-4/beta-7 is also a receptor for MADCAM1. It recognizes the sequence L-D-T in MADCAM1. On activated endothelial cells integrin VLA-4 triggers homotypic aggregation for most VLA-4-positive leukocyte cell lines. It may also participate in cytolytic T-cell interactions with target cells.
Integrin beta-1 (ITGB1, UniProt P05556)